Target: PALM2AKAP2
Organism: Homo sapiens
Identifier: Q9Y2D5
Protein name: PALM2-AKAP2 fusion protein

Regulation collected from pathway and interaction resources:
- AR (Androgen receptor) regulates transcription of PALM2AKAP2 [HTRIdb; PMID 20610535]
- E2F4 (Transcription factor E2F4) regulates transcription of PALM2AKAP2 [HTRIdb; PMID 17531812]
- FOXP3 (Forkhead box protein P3) regulates transcription of PALM2AKAP2 [HTRIdb; PMID 20554955]
- Binding partners, no direction known: PLCG1 [DOMINO, InnateDB; PMID 17474147]

Intercellular roles and location: intracellular, plasma membrane